ASH2L: pathway-derived functional interactions
Reactome functional interaction network. Organism: Homo sapiens.

ASH2L acts on [catalysis, same complex, same reaction, shared input] POLR2A, POLR2B, POLR2C, POLR2D, POLR2E, POLR2F, POLR2G, POLR2H, POLR2I, POLR2J, POLR2K, POLR2L.
ASH2L acts on [catalysis, same complex, shared input] NCOA3, RARA, RARG, RXRA.
ASH2L acts on [catalysis, shared input] AJUBA, EED, EZH2, HDAC3, NCOR1, RBBP4, RBBP7, SUZ12.
ASH2L acts on and is acted on by [catalysis, expression control, same complex, shared input] EP300.
ASH2L acts on and is inhibited (-) by [activation, inhibition, same complex, same reaction, shared input] EGR2.
ASH2L acts on and is inhibited (-) by [activation, inhibition] HDAC1, HOXB3, PRMT6, SIN3A.
ASH2L acts on and is inhibited (-) by [catalysis, inhibition, same complex, same reaction, shared input] H3-3A, H3C1, H3C15, H4C1.
ASH2L is acted on by [activation] HOXA1.
ASH2L is acted on by [expression control, same complex, shared input] CTCF.
ASH2L is acted on by [expression control] FOXA1, FOXA2, HDAC2, HSF1, RAD21.
ASH2L is functionally linked, without direction, to [same complex, same reaction, shared input] DPY30, HOXB1, KDM6A, KMT2C, KMT2D, MEIS1, NCOA6, PAGR1, PAXIP1, PBX1, PKNOX1, RBBP5, WDR5.
ASH2L is functionally linked, without direction, to [same complex, shared input] AKAP8L, BCL9, BCL9L, BOD1, BOD1L1, CCNC, CDK8, CREBBP, CTNNB1, CXXC1, GATA1, HCFC1, HCFC2, JUN, KAT2B, KMT2A, KMT2B, LEF1, MAFB, MED1, MED10, MED12, MED13, MED14, MED16, MED17, MED20, MED23, MED24, MED27, MED30, MED31, MED4, MED6, MED7, MEN1, NCOA1, NCOA2, NCOA4, PAX6, PPARG, PPARGC1A, PPARGC1B, PRMT1, PSIP1, PYGO1, PYGO2, RARB, SETD1A, SETD1B, TCF7L2, WDR82, YY1, ZFPM1.
ASH2L is functionally linked, without direction, to [same reaction] CNOT6, CNOT9, PIAS2, ZNF335.
ASH2L is functionally linked, without direction, to [shared input] APC, BTRC, CTBP1, PCGF2.
ASH2L is inhibited by (-) [inhibition, same complex, shared input] CBFB, RUNX1.